A biochemical reaction

Equation:
Thiosulfate + Dithioerythritol + H+ <=> Sulfite + Hydrogen sulfide + 4,5-cis-Dihydroxy-1,2-dithiacyclohexane

Compounds:
* H+ (C00080, H)
* Sulfite (C00094, H2SO3)
* Hydrogen sulfide (C00283, H2S)
* Thiosulfate (C00320, HS2O3)
* Dithioerythritol (C00950, C4H10O2S2)
* 4,5-cis-Dihydroxy-1,2-dithiacyclohexane (C06484, C4H8O2S2)

Substrate-product pairs:
* Sulfite / Thiosulfate (RC02813)
* Hydrogen sulfide / Thiosulfate (RC02823)

The reaction described above: thiosulfate:dithioerythritol sulfurtransferase
KEGG reaction R05072

Enzymes:
* thiosulfate---dithiol sulfurtransferase (EC 2.8.1.5)

Cross-references:
* RHEA: 15124
